OGN: innate immunity interactions
Curated in InnateDB. Organism: Homo sapiens.

IRF1 interacts with OGN (transcriptional regulation; OGN dna). electrophoretic mobility supershift assay, duct epithelial cell, breast carcinoma cell, PMID 12835654
OGN physically interacts with USF1 (physical interaction; OGN dna). electrophoretic mobility supershift assay, duct epithelial cell, breast carcinoma cell, PMID 12835654